Reactions with no subsystem in Corynebacterium glutamicum ATCC 13032 (part 3 of 5)
Subsystem of iCBG21FR (BioModels MODEL2102050001), a genome-scale metabolic model of Corynebacterium glutamicum ATCC 13032. It holds 667 reactions and 241 genes.

- 2-Dehydro-3-deoxy-D-gluconate [extracellular space] + H+ [extracellular space] <-> H+ [cytosol] + 2-Dehydro-3-deoxy-D-gluconate [cytosol]. 2-dehydro-3-deoxy-D-gluconate transport via proton symport, reversible, no gene assigned.
- ATP + Deoxyguanosine -> H+ + ADP + DGMP in the cytosol. Deoxyguanosine kinase (EC 2.7.1.145, 2.7.1.113, 2.7.1.74), no gene assigned.
- 7,8-Dihydrofolate + NADP+ <-> Folate + NADPH + H+ in the cytosol. DHFOR2, encoded by WP_011013924.1.
- Dihydroneopterin -> 2 Amino 4 hydroxy 6 hydroxymethyl 7 8 dihydropteridine + Glycolaldehyde in the cytosol. Dihydroneopterin aldolase, no gene assigned.
- 3-4-Dihydroxyphenylacetate + O2 -> 2-Hydroxy-5-carboxymethylmuconate-Semialdehyde + H+ in the cytosol. 3 4 dihydroxyphenylacetate 2 3 dioxygenase (EC 1.13.11.15), no gene assigned.
- NAD+ + H2O + 2-Hydroxy-5-carboxymethylmuconate-Semialdehyde -> 5-Carboxymethyl-2-hydroxymuconate + NADH + 2 H+ in the cytosol. 4C2HM6SADH, no gene assigned.
- 5-Carboxymethyl-2-hydroxymuconate -> 5-Carboxy-2-oxohept-3-enedioate in the cytosol. 5CM2HMUDI, no gene assigned.
- 7 Isopentenyl diphosphate + Farnesyl diphosphate -> All trans Decaprenyl diphosphate + 7 Diphosphate in the cytosol. Decaprenyl synthase (EC 2.5.1.91), no gene assigned.
- Deoxyribose + ATP -> H+ + ADP + 2-Deoxy-D-ribose 5-phosphate in the cytosol. Deoxyribokinase (EC 2.7.1.15), no gene assigned.
- 2-Deoxy-D-ribose 5-phosphate -> Glyceraldehyde 3-phosphate + Acetaldehyde in the cytosol. Deoxyribose-phosphate aldolase (EC 4.1.2.4), encoded by lcl_NC_006958_1_prot_WP_011013617_1_374.
- D-Fructose 6-phosphate <-> Glyceraldehyde 3-phosphate + Dihydroxyacetone in the cytosol. Fructose 6-phosphate aldolase (EC 4.1.2.-), no gene assigned.
- Alpha-D-Ribose 5-phosphate + D-Xylulose 5-phosphate <-> Glyceraldehyde 3-phosphate + Sedoheptulose 7-phosphate in the cytosol. Transketolase (EC 2.2.1.1), encoded by lcl_NC_006958_1_prot_WP_011014456_1_1529.
- D-Xylulose 5-phosphate + D-Erythrose 4-phosphate <-> Glyceraldehyde 3-phosphate + D-Fructose 6-phosphate in the cytosol. Transketolase (EC 2.2.1.1), encoded by lcl_NC_006958_1_prot_WP_011014456_1_1529.
- D-Fructose 6-phosphate + H2O -> D-Fructose + Phosphate in the cytosol. D-fructose 6-phosphate phosphatase, encoded by lcl_NC_006958_1_prot_WP_003858506_1_891.
- ATP + D-Fructose -> D-Fructose 6-phosphate + H+ + ADP in the cytosol. Hexokinase (D-fructose:ATP) (EC 2.7.1.1, 2.7.1.4), no gene assigned.
- D-Glucose <-> D-Fructose in the cytosol. Xylose isomerase (EC 5.3.1.5), no gene assigned.
- D-Serine [extracellular space] + H+ [extracellular space] <-> H+ [cytosol] + D-Serine [cytosol]. D-serine transport via proton symport, encoded by lcl_NC_006958_1_prot_WP_080558826_1_458.
- D-Serine + NADP+ <-> 2-Aminomalonate semialdehyde + H+ + NADPH in the cytosol. D-serine dehydrogenase, encoded by lcl_NC_006958_1_prot_WP_003856628_1_2094.
- L-Serine + NADP+ <-> 2-Aminomalonate semialdehyde + NADPH + H+ in the cytosol. L-serine dehydrogenase (EC 1.1.1.276), encoded by lcl_NC_006958_1_prot_WP_003856628_1_2094.
- D-Serine [extracellular space] <-> D-Serine [periplasm]. D-serine transport via diffusion (extracellular to periplasm), no gene assigned.
- D-Serine [periplasm] + H+ [periplasm] -> D-Serine [cytosol] + H+ [cytosol]. D-serine transport in via proton symport (periplasm), encoded by lcl_NC_006958_1_prot_WP_080558826_1_458.
- Ethanolamine [extracellular space] <-> Ethanolamine [cytosol]. Ethanolamine transport via diffusion  extracellular, no gene assigned.
- Ethanesulfonate [extracellular space] <-> Ethanesulfonate [periplasm]. Ethanesulfonate transport via diffusion (extracellular to periplasm), no gene assigned.
- ATP [cytosol] + H2O [cytosol] + Fe3+ [extracellular space] -> Fe3+ [cytosol] + Phosphate [cytosol] + H+ [cytosol] + ADP [cytosol]. Iron (III) transport via ABC system (EC 3.6.3.30), encoded by lcl_NC_006958_1_prot_WP_003856445_1_2004 or lcl_NC_006958_1_prot_WP_003859752_1_381 or lcl_NC_006958_1_prot_WP_011014216_1_1190 or lcl_NC_006958_1_prot_WP_011014490_1_1581 or lcl_NC_006958_1_prot_WP_011014540_1_1639 or (lcl_NC_006958_1_prot_WP_003856445_1_2004 and lcl_NC_006958_1_prot_WP_003859752_1_381) or (lcl_NC_006958_1_prot_WP_003856445_1_2004 and lcl_NC_006958_1_prot_WP_011014490_1_1581) or (lcl_NC_006958_1_prot_WP_003859752_1_381 and lcl_NC_006958_1_prot_WP_011014216_1_1190) or (lcl_NC_006958_1_prot_WP_011014216_1_1190 and lcl_NC_006958_1_prot_WP_011014490_1_1581) or (lcl_NC_006958_1_prot_WP_011014372_1_1410 and lcl_NC_006958_1_prot_WP_011014424_1_1484).
- Fe3+ [extracellular space] -> Fe3+ [cytosol]. Ferric iron uptake, plasma membrane, encoded by lcl_NC_006958_1_prot_WP_003859878_1_1624.
- Fe3+ [extracellular space] + ATP [cytosol] + H2O [cytosol] + 2 Citrate [extracellular space] -> Fe3+ [cytosol] + Phosphate [cytosol] + 2 Citrate [cytosol] + H+ [cytosol] + ADP [cytosol]. Iron  III  dicitrate transport via ABC system, encoded by lcl_NC_006958_1_prot_WP_011015128_1_2324 or (lcl_NC_006958_1_prot_WP_011013576_1_331 and lcl_NC_006958_1_prot_WP_011013803_1_644 and lcl_NC_006958_1_prot_WP_011013804_1_645).
- H+ [periplasm] + Fe-enterobactin [extracellular space] -> Fe-enterobactin [periplasm] + H+ [cytosol]. Fe-enterobactin transport via ton system (extracellular), no gene assigned.
- ATP [cytosol] + Fe-enterobactin [periplasm] + H2O [cytosol] -> Fe-enterobactin [cytosol] + Phosphate [cytosol] + H+ [cytosol] + ADP [cytosol]. Fe-enterobactin transport via ABC system (periplasm) (EC 3.6.3.34), encoded by lcl_NC_006958_1_prot_WP_011013698_1_486 or (lcl_NC_006958_1_prot_WP_011013698_1_486 and lcl_NC_006958_1_prot_WP_011013699_1_487 and lcl_NC_006958_1_prot_WP_011013700_1_488).
- Fe-enterobactin + 3 H2O -> Fe3+ + 3 H+ + 3 2,3-dihydroxybenzoylserine in the cytosol. Enterochelin Esterase (Fe containing), encoded by lcl_NC_006958_1_prot_WP_003860847_1_2351.
- 2,3-dihydroxybenzoylserine + H2O -> L-Serine + 2,3-Dihydroxybenzoate in the cytosol. 2,3-dihydroxybenzoylserine hydrolase, no gene assigned.
- ATP + H+ + 2,3-Dihydroxybenzoate -> (2,3-Dihydroxybenzoyl)adenylate + Diphosphate in the cytosol. 2,3-dihydroxybenzoate adenylate synthase (EC 2.7.7.58), no gene assigned.
- 3 (2,3-Dihydroxybenzoyl)adenylate + 3 L-seryl-AMP -> Enterochelin + 6 AMP + 9 H+ in the cytosol. Enterochelin synthase, encoded by lcl_NC_006958_1_prot_WP_003857486_1_1878.
- Enterochelin + 3 H2O -> 3 2,3-dihydroxybenzoylserine + 3 H+ in the cytosol. Enterochelin Esterase (EC 3.1.1.-), encoded by lcl_NC_006958_1_prot_WP_003860847_1_2351.
- ATP [cytosol] + Enterochelin [cytosol] + H2O [cytosol] -> ADP [cytosol] + Enterochelin [periplasm] + H+ [cytosol] + Phosphate [cytosol]. Enterochelin transport2 via ABC system periplasm, encoded by lcl_NC_006958_1_prot_WP_011014139_1_1097.
- ATP + 2,3-Dihydroxybenzoate + H+ -> (2,3-Dihydroxybenzoyl)adenylate + Diphosphate in the cytosol. 2,3-dihydroxybenzoate adenylate synthase (EC 2.7.7.58), no gene assigned.
- CDP-1,2-ditetradecanoylglycerol + L-Serine -> Phosphatidylserine (ditetradecanoyl, n-C14:0) + H+ + CMP in the cytosol. Phosphatidylserine syntase (n-C14:0), no gene assigned.
- H+ + Phosphatidylserine (ditetradecanoyl, n-C14:0) -> CO2 + Phosphatidylethanolamine (ditetradecanoyl, n-C14:0) in the cytosol. Phosphatidylserine decarboxylase (n-C14:0), no gene assigned.
- ATP [cytosol] + H2O [cytosol] + Phosphatidylethanolamine (ditetradecanoyl, n-C14:0) [cytosol] -> Phosphatidylethanolamine (ditetradecanoyl, n-C14:0) [periplasm] + H+ [cytosol] + ADP [cytosol] + Phosphate [cytosol]. Phosphatidylethanolamine transport via ABC system (n-C14:0, periplasm), encoded by lcl_NC_006958_1_prot_WP_011014011_1_937 or lcl_NC_006958_1_prot_WP_011014362_1_1393 or lcl_NC_006958_1_prot_WP_011015020_1_2182.
- H2O + Phosphatidylethanolamine (ditetradecanoyl, n-C14:0) -> 1-Acyl-sn-glycero-3-phosphoethanolamine (n-C14:0) + H+ + Tetradecanoate (n-C14:0) in the periplasm. Phospholipase A2 (phosphatidylethanolamine, n-C14:0) (periplasm), no gene assigned.
- H2O + 1-Acyl-sn-glycero-3-phosphoethanolamine (n-C14:0) -> Sn-Glycero-3-phosphoethanolamine + H+ + Tetradecanoate (n-C14:0) in the periplasm. Lysophospholipase L1 (2-acylglycerophosphoethanolamine, n-C14:0) (periplasm), no gene assigned.
- ATP [cytosol] + H+ [periplasm] + CoA [cytosol] + Tetradecanoate (n-C14:0) [periplasm] -> Tetradecanoyl-CoA (n-C14:0CoA) [cytosol] + AMP [cytosol] + H+ [cytosol] + Diphosphate [cytosol]. Fatty-acid-CoA ligase (tetradecanoate transport via vectoral Co-A coupling), encoded by lcl_NC_006958_1_prot_WP_011013532_1_281 or lcl_NC_006958_1_prot_WP_011265702_1_1162.
- Tetradecanoyl-CoA (n-C14:0CoA) + FAD <-> FADH2 + Trans-Tetradec-2-enoyl-CoA in the cytosol. Acyl-CoA dehydrogenase (tetradecanoyl-CoA) (EC 1.3.99.-, 1.3.99.3, 1.3.8.7, 1.3.8.9, 1.3.8.8, 1.3.3.6), no gene assigned.
- Tetradecenoyl-CoA (n-C14:1CoA) <-> Trans-Tetradec-2-enoyl-CoA in the cytosol. 3-cis-2-trans-enoyl-CoA isomerase (EC 5.3.3.8), no gene assigned.
- Tetradecanoyl-CoA (n-C14:0CoA) + H2O -> H+ + Tetradecanoate (n-C14:0) + CoA in the cytosol. Fatty-acid-CoA thioesterase (tetradecanoate) (EC 3.1.2.2), encoded by lcl_NC_006958_1_prot_WP_011015231_1_2466.
- ATP + H+ + L-Serine <-> L-seryl-AMP + Diphosphate in the cytosol. (L-seryl)adenylate synthase, encoded by lcl_NC_006958_1_prot_WP_011265993_1_2587.
- L-Serine -> Ammonium + Pyruvate in the cytosol. SAL, no gene assigned.
- NADH + H+ + FMN -> Reduced FMN + NAD+ in the cytosol. FMN reductase (EC 1.5.1.36, 1.5.1.39, 1.5.1.42, 1.5.1.41, 1.5.1.-), encoded by lcl_NC_006958_1_prot_WP_011014506_1_1598 or lcl_NC_006958_1_prot_WP_011015486_1_2783 or lcl_NC_006958_1_prot_WP_080558841_1_2909.
- FMN + H+ + NADPH -> Reduced FMN + NADP+ in the cytosol. FMN reductase (EC 1.5.1.39, 1.5.1.38, 1.5.1.-), encoded by lcl_NC_006958_1_prot_WP_011014506_1_1598 or lcl_NC_006958_1_prot_WP_011015486_1_2783.
- H+ + FMN + NADPH -> Flavin mononucleotide reduced + NADP+ in the cytosol. FMN reductase  NADPH dependent, encoded by lcl_NC_006958_1_prot_WP_011015420_1_2706.
- D-Fructose [extracellular space] <-> D-Fructose [periplasm]. D-fructose transport via diffusion (extracellular to periplasm), no gene assigned.
- D-Glucose 1-phosphate + H+ + CTP <-> CDP-glucose + Diphosphate in the cytosol. Alpha-D-glucose cytidylyltransferase (EC 2.7.7.33), no gene assigned.
- CDP-glucose -> CDP-4-dehydro-6-deoxy-D-glucose + H2O in the cytosol. CDP glucose 4 6 dehydratase (EC 4.2.1.45), no gene assigned.
- NADH + H+ + CDP-4-dehydro-6-deoxy-D-glucose -> CDP-4-dehydro-3-6-dideoxy-D-glucose + NAD+ + H2O in the cytosol. CDP 4 dehydro 6 deoxyglucose reductase, no gene assigned.
- NADH + CDP-4-dehydro-3-6-dideoxy-D-glucose + H+ -> NAD+ + CDP-abequose in the cytosol. CDP abequose synthase, no gene assigned.
- Undecaprenyl diphosphate galactose-rhamnose-mannose + CDP-abequose -> Undecaprenyl diphosphate galactose-rhamnose-mannose-abequose + H+ + CDP in the cytosol. Abequosyl transferase, no gene assigned.
- L-Glutamate 1-semialdehyde <-> 5-Amino-4-oxopentanoate in the cytosol. Glutamate-1-semialdehyde aminotransferase (EC 5.4.3.8), encoded by lcl_NC_006958_1_prot_WP_011013651_1_426.
- FAD + Glycerol 3-phosphate -> Dihydroxyacetone phosphate + FADH2 in the cytosol. Glycerol-3-phosphate dehydrogenase (FAD) (EC 1.1.99.5, 1.1.5.3), encoded by lcl_NC_006958_1_prot_WP_011014508_1_1600.
- H2O + Glycerol 3-phosphate -> Glycerol + Phosphate in the cytosol. Glycerol-3-phosphatase (EC 3.1.3.2, 3.1.3.21), encoded by lcl_NC_006958_1_prot_WP_003858506_1_891.
- H2O + D-Glucose 6-phosphate -> D-Glucose + Phosphate in the cytosol. Glucose-6-phosphate phosphatase (EC 3.1.3.58, 3.1.3.9), encoded by lcl_NC_006958_1_prot_WP_003858506_1_891.
- Alpha-D-Galactose 1-phosphate + H+ + UTP <-> UDPgalactose + Diphosphate in the cytosol. Galactose 1 phosphate uridylyltransferase (EC 2.7.7.64, 2.7.7.10), encoded by lcl_NC_006958_1_prot_WP_011014867_1_1975.
- UDPgalactose + Undecaprenyl phosphate + 2 H+ -> Undecaprenyl diphosphate galactose + UMP in the cytosol. Undecaprenol-phosphate galactosephosphotransferase, no gene assigned.
- Undecaprenyl diphosphate galactose + DTDP-L-rhamnose -> Undecaprenyl diphosphate galactose-rhamnose + H+ + DTDP in the cytosol. Rhamnosyl transferase, no gene assigned.
- Undecaprenyl diphosphate galactose-rhamnose + GDP-D-mannose -> Undecaprenyl diphosphate galactose-rhamnose-mannose + GDP + H+ in the cytosol. Mannosyl transferase, no gene assigned.
- H2O + UMP -> Phosphate + Uridine in the cytosol. 5'-nucleotidase (UMP) (EC 3.1.3.5), encoded by lcl_NC_006958_1_prot_WP_011015485_1_2782.
- N1-(5-Phospho-D-ribosyl)glycinamide + 10-Formyltetrahydrofolate <-> N2-Formyl-N1-(5-phospho-D-ribosyl)glycinamide + H+ + 5,6,7,8-Tetrahydrofolate in the cytosol. Phosphoribosylglycinamide formyltransferase (EC 2.1.2.2), encoded by lcl_NC_006958_1_prot_WP_011265636_1_836.
- GDP + ATP -> Guanosine 3',5'-bis(diphosphate) + AMP + H+ in the cytosol. GDP diphosphokinase (EC 2.7.6.5), encoded by lcl_NC_006958_1_prot_WP_011014279_1_1272.
- Guanosine 3',5'-bis(diphosphate) + H2O -> GDP + Diphosphate in the cytosol. Guanosine-3',5'-bis(diphosphate) 3'-diphosphatase (EC 3.1.7.2), encoded by lcl_NC_006958_1_prot_WP_011014279_1_1272.
- H2O + GDP-D-mannose -> 2 H+ + D-Mannose 1-phosphate + GMP in the cytosol. GDP-mannose phyrophosphatase (EC 3.6.1.21, 3.6.1.-), no gene assigned.
- H2O + Guanosine 3'-diphosphate 5'-triphosphate -> GTP + Diphosphate in the cytosol. Guanosine 3'-diphosphate 5'-triphosphate 3'-diphosphatase (EC 3.1.7.2), encoded by lcl_NC_006958_1_prot_WP_011014279_1_1272.
- D Gluconate [extracellular space] + H+ [extracellular space] -> D Gluconate [cytosol] + H+ [cytosol]. D gluconate transport via proton symport, encoded by lcl_NC_006958_1_prot_WP_011015481_1_2778.
- D Gluconate + ATP -> H+ + ADP + 6-Phospho-D-gluconate in the cytosol. Gluconokinase (EC 2.7.1.12), no gene assigned.
- D-Gluconate [extracellular space] + H+ [extracellular space] <-> H+ [cytosol] + D-Gluconate [cytosol]. D-gluconate transport via proton symport, reversible, encoded by lcl_NC_006958_1_prot_WP_011015481_1_2778.
- H+ [periplasm] + D-Gluconate [periplasm] <-> H+ [cytosol] + D-Gluconate [cytosol]. D-gluconate transport via proton symport, reversible (periplasm), encoded by lcl_NC_006958_1_prot_WP_011015481_1_2778.
- ADPglucose -> ADP + H+ + Glycogen in the cytosol. Glycogen synthase (ADPGlc) (EC 2.4.1.21), no gene assigned.
- L-Glutamate [extracellular space] + ATP [cytosol] + H2O [cytosol] -> L-Glutamate [cytosol] + ADP [cytosol] + H+ [cytosol] + Phosphate [cytosol]. L-glutamate transport via ABC system (EC 3.6.3.21), encoded by (lcl_NC_006958_1_prot_WP_003858824_1_1289 and lcl_NC_006958_1_prot_WP_003858826_1_1288) or (lcl_NC_006958_1_prot_WP_011014778_1_1849 and lcl_NC_006958_1_prot_WP_011265847_1_1852).
- ATP [cytosol] + H2O [cytosol] + L-Glutamate [periplasm] -> L-Glutamate [cytosol] + Phosphate [cytosol] + H+ [cytosol] + ADP [cytosol]. L-glutamate transport via ABC system (periplasm) (EC 3.6.3.21), encoded by lcl_NC_006958_1_prot_WP_011014778_1_1849 or lcl_NC_006958_1_prot_WP_011265847_1_1852 or (lcl_NC_006958_1_prot_WP_011014778_1_1849 and lcl_NC_006958_1_prot_WP_011265847_1_1852).
- L-Glutamate [extracellular space] + Sodium [extracellular space] -> L-Glutamate [cytosol] + Sodium [cytosol]. Na+/glutamate symport, encoded by lcl_NC_006958_1_prot_WP_011015206_1_2431.
- H+ [extracellular space] + Glycine betaine [extracellular space] <-> H+ [cytosol] + Glycine betaine [cytosol]. Glycine betaine transport via proton symport, reversible, encoded by lcl_NC_006958_1_prot_WP_011015047_1_2216 or lcl_NC_006958_1_prot_WP_011265645_1_867.
- Glycine betaine [extracellular space] <-> Glycine betaine [periplasm]. Glycine betaine transport via diffusion (extracellular to periplasm), no gene assigned.
- H+ [periplasm] + Glycine betaine [periplasm] -> H+ [cytosol] + Glycine betaine [cytosol]. Glycine betaine transport via proton symport (periplasm), encoded by lcl_NC_006958_1_prot_WP_011015605_1_2929.
- Glycolate [extracellular space] <-> Glycolate [periplasm]. Glycolate transport via diffusion (extracellular to periplasm), no gene assigned.
- Sodium [periplasm] + Glycolate [periplasm] -> Sodium [cytosol] + Glycolate [cytosol]. Glycolate transport via sodium symport (periplasm), encoded by lcl_NC_006958_1_prot_WP_011013917_1_810.
- O2 + Glycolate -> Glyoxylate + Hydrogen peroxide in the cytosol. Glycolate oxidase (EC 1.1.3.15), encoded by lcl_NC_006958_1_prot_WP_011015033_1_2198.
- NADH + Glyoxylate + H+ -> NAD+ + Glycolate in the cytosol. Glycolate dehydrogenase (NAD) (EC 1.1.1.29, 1.1.1.26, 1.1.1.79), encoded by lcl_NC_006958_1_prot_WP_003859319_1_2238.
- Glycolate [periplasm] + H+ [periplasm] <-> Glycolate [cytosol] + H+ [cytosol]. Glycolate transport via proton symport, reversible (periplasm), no gene assigned.
- Glyoxylate + H+ + NADPH -> NADP+ + Glycolate in the cytosol. Glycolate dehydrogenase (NADP) (EC 1.1.1.79), encoded by lcl_NC_006958_1_prot_WP_003859319_1_2238.
- 1124 H2O + Glycogen (n=1500 repeat units) (glc alpha 1,4/6 glc) -> 750 D-Glucose + 375 Maltose in the extracellular space. Glycogen hydrolysis by samylases, encoded by lcl_NC_006958_1_prot_WP_011013948_1_864.
- Glycine [extracellular space] <-> Glycine [periplasm]. Glycine transport via diffusion (extracellular to periplasm), no gene assigned.
- Glycine [periplasm] + H+ [periplasm] -> H+ [cytosol] + Glycine [cytosol]. Glycine transport in via proton symport (periplasm), encoded by lcl_NC_006958_1_prot_WP_080558826_1_458.
- ATP + Guanosine -> GMP + H+ + ADP in the cytosol. Guanosine kinase (EC 2.7.1.73), no gene assigned.
- GTP + 3 H2O -> 2,5-Diamino-6-(ribosylamino)-4-(3H)-pyrimidinone 5'-phosphate + Diphosphate + 2 H+ + Formate in the cytosol. GTP cyclohydrolase II (25drapp) (EC 3.5.4.25), no gene assigned.
- GTP + H2O + H+ -> XTP + Ammonium in the cytosol. GTP amine hydrolysis (spontaneous), spontaneous (no gene).
- Guanine [extracellular space] + H+ [extracellular space] -> Guanine [cytosol] + H+ [cytosol]. Guanine reversible transport via proton symport, encoded by lcl_NC_006958_1_prot_WP_011265630_1_801.
- H2O + H+ + Guanine -> Ammonium + Xanthine in the cytosol. Guanine deaminase (EC 3.5.4.3), encoded by lcl_NC_006958_1_prot_WP_011013788_1_623.
- 5-Phospho-alpha-D-ribose 1-diphosphate + Xanthine -> Diphosphate + Xanthosine 5'-phosphate in the cytosol. Xanthine phosphoribosyltransferase (EC 2.4.2.8, 2.4.2.22), encoded by lcl_NC_006958_1_prot_WP_003856205_1_1427.
- 5-Phospho-alpha-D-ribose 1-diphosphate + Guanine -> Diphosphate + GMP in the cytosol. Guanine phosphoribosyltransferase (EC 2.4.2.8, 2.4.2.22, 2.4.2.7), encoded by lcl_NC_006958_1_prot_WP_003856205_1_1427.
- Guanine [extracellular space] <-> Guanine [periplasm]. Guanine transport via diffusion (extracellular to periplasm), no gene assigned.
- H+ [periplasm] + Guanine [periplasm] -> Guanine [cytosol] + H+ [cytosol]. Guanine transport in via proton symport (periplasm), encoded by lcl_NC_006958_1_prot_WP_011265630_1_801.
- H2O [extracellular space] <-> H2O [cytosol]. H2O transport via diffusion, spontaneous (no gene).
- H2O [extracellular space] <-> H2O [periplasm]. H2O transport via diffusion (extracellular to periplasm), spontaneous (no gene).
- H2O [periplasm] <-> H2O [cytosol]. H2O transport via diffusion (periplasm), spontaneous (no gene).
- Hexadecenoate (n-C16:1) [extracellular space] -> Hexadecenoate (n-C16:1) [periplasm]. Hexadecenoate transport via facilitated irreversible diffusion (extracellular to periplasm), no gene assigned.
- ATP + D-Mannose -> H+ + ADP + D-Mannose 6-phosphate in the cytosol. Hexokinase (D-mannose:ATP) (EC 2.7.1.1, 2.7.1.7), no gene assigned.
- Hg2+ [extracellular space] <-> Hg2+ [periplasm]. Mercury (Hg+2) transport via diffusion (extracellular to periplasm), no gene assigned.
- Hg2+ [extracellular space] <-> Hg2+ [cytosol]. Mercury transport, encoded by lcl_NC_006958_1_prot_WP_003861284_1_1140.
- ATP [cytosol] + H2O [cytosol] + Hg2+ [cytosol] -> Hg2+ [periplasm] + Phosphate [cytosol] + H+ [cytosol] + ADP [cytosol]. Mercury (Hg+2) ABC transporter (periplasm), encoded by lcl_NC_006958_1_prot_WP_011015537_1_2842.
- L-Histidine [extracellular space] + ATP [cytosol] + H2O [cytosol] -> L-Histidine [cytosol] + H+ [cytosol] + ADP [cytosol] + Phosphate [cytosol]. L-histidine transport via ABC system (EC 3.6.3.21), encoded by lcl_NC_006958_1_prot_WP_003858826_1_1288.
- H+ [periplasm] + L-Histidine [periplasm] <-> H+ [cytosol] + L-Histidine [cytosol]. L-histidine reversible transport via proton symport (periplasm), no gene assigned.
- H2O + L-Histidinol phosphate -> L-Histidinol + Phosphate in the cytosol. Histidinol-phosphatase (EC 3.1.3.15), encoded by lcl_NC_006958_1_prot_WP_011265625_1_777.
- 4-Hydroxyphenylacetate [extracellular space] <-> 4-Hydroxyphenylacetate [periplasm]. 4-hydroxyphenylacetate transport via diffusion (extracellular to periplasm), encoded by lcl_NC_006958_1_prot_WP_011013439_1_166.
- H+ [periplasm] + 4-Hydroxyphenylacetate [periplasm] -> H+ [cytosol] + 4-Hydroxyphenylacetate [cytosol]. 4 hydroxyphenylacetate transport in via proton symport periplasm, encoded by lcl_NC_006958_1_prot_WP_003857140_1_156 or lcl_NC_006958_1_prot_WP_011014966_1_2112.
- ATP + 6-hydroxymethyl dihydropterin -> AMP + H+ + 6-hydroxymethyl-dihydropterin pyrophosphate in the cytosol. 6-hydroxymethyl-dihydropterin pyrophosphokinase (EC 2.7.6.3), no gene assigned.
- Hydroxypyruvate <-> 2-Hydroxy-3-oxopropanoate in the cytosol. Hydroxypyruvate isomerase (EC 5.3.1.22), encoded by lcl_NC_006958_1_prot_WP_011015147_1_2348.
- NADH + H+ + 2-Hydroxy-3-oxopropanoate <-> (R)-Glycerate + NAD+ in the cytosol. Tartronate semialdehyde reductase (EC 1.1.1.60, 1.1.1.-), no gene assigned.
- NADH + Hydroxypyruvate + H+ -> (R)-Glycerate + NAD+ in the cytosol. Hydroxypyruvate reductase (NADH) (EC 1.1.1.81, 1.1.1.29, 1.1.1.26), encoded by lcl_NC_006958_1_prot_WP_003859319_1_2238.
- Hydroxypyruvate + NADPH + H+ -> (R)-Glycerate + NADP+ in the cytosol. Hydroxypyruvate reductase (NADPH) (EC 1.1.1.81, 1.1.1.79, 1.1.1.-), encoded by lcl_NC_006958_1_prot_WP_003859319_1_2238.
- Hypoxanthine [periplasm] + H+ [periplasm] -> H+ [cytosol] + Hypoxanthine [cytosol]. Hypoxanthine transport in via proton symport (periplasm), encoded by lcl_NC_006958_1_prot_WP_011265630_1_801.
- Hypoxanthine [periplasm] <-> Hypoxanthine [cytosol]. Hypoxanthine transport (periplasm), no gene assigned.
- Hypoxanthine [extracellular space] + H+ [extracellular space] -> H+ [cytosol] + Hypoxanthine [cytosol]. Hypoxanthine reversible transport via proton symport, encoded by lcl_NC_006958_1_prot_WP_011265630_1_801.
- Hexanoate (n-C6:0) [extracellular space] <-> Hexanoate (n-C6:0) [periplasm]. Hexanoate transport via diffusion (extracellular to periplasm), no gene assigned.
- ATP [cytosol] + H+ [periplasm] + CoA [cytosol] + Hexanoate (n-C6:0) [periplasm] -> AMP [cytosol] + H+ [cytosol] + Diphosphate [cytosol] + Hexanoyl-CoA (n-C6:0CoA) [cytosol]. Fatty-acid-CoA ligase (hexanoate transport via vectoral Co-A coupling), encoded by lcl_NC_006958_1_prot_WP_011013532_1_281 or lcl_NC_006958_1_prot_WP_011265702_1_1162.
- FAD + Hexanoyl-CoA (n-C6:0CoA) <-> FADH2 + Trans-Hex-2-enoyl-CoA in the cytosol. Acyl-CoA dehydrogenase (hexanoyl-CoA) (EC 1.3.99.3), no gene assigned.
- NADH + H+ + Trans-Hex-2-enoyl-CoA -> NAD+ + Hexanoyl-CoA (n-C6:0CoA) in the cytosol. Acyl-CoA dehydrogenase (hexanoyl-CoA) (EC 1.3.1.44), encoded by lcl_NC_006958_1_prot_WP_011014050_1_985.
- H2O + Hexanoyl-CoA (n-C6:0CoA) -> H+ + CoA + Hexanoate (n-C6:0) in the cytosol. Fatty-acid-CoA thioesterase (hexanoate), no gene assigned.
- Pyridoxamine 5'-phosphate + H2O -> Pyridoxamine + Phosphate in the cytosol. Hypothetical enyme (EC 3.1.3.74), encoded by lcl_NC_006958_1_prot_WP_011265914_1_2139.
- Isocitrate [extracellular space] <-> Isocitrate [periplasm]. Citrate transport via diffusion extracellular to periplasm, no gene assigned.
- L-Isoleucine [extracellular space] + H+ [extracellular space] <-> L-Isoleucine [cytosol] + H+ [cytosol]. L isoleucine reversible transport via proton symport, encoded by lcl_NC_006958_1_prot_WP_011015030_1_2193 or lcl_NC_006958_1_prot_WP_011015619_1_2945.
- L-Isoleucine [periplasm] + H+ [periplasm] <-> L-Isoleucine [cytosol] + H+ [cytosol]. L-isoleucine reversible transport via proton symport (periplasm), no gene assigned.
- Myo-Inositol [extracellular space] + H+ [extracellular space] <-> Myo-Inositol [cytosol] + H+ [cytosol]. Inositol transport in via proton symport, encoded by lcl_NC_006958_1_prot_WP_011013450_1_180.
- Isethionic acid [extracellular space] <-> Isethionic acid [periplasm]. Isethionate transport via diffusion (extracellular to periplasm), no gene assigned.
- Malonyl-[acyl-carrier protein] + Dodecanoyl-ACP (n-C12:0ACP) + NADPH + 2 H+ -> (R)-3-Hydroxytetradecanoyl-[acyl-carrier protein] + CO2 + Acyl carrier protein + NADP+ in the cytosol. 3-hydroxy-myristoyl-ACP synthesis, encoded by lcl_NC_006958_1_prot_WP_011013562_1_317 or lcl_NC_006958_1_prot_WP_011013723_1_531.
- (R)-3-Hydroxytetradecanoyl-[acyl-carrier protein] -> H2O + Trans-Tetradec-2-enoyl-[acyl-carrier protein] in the cytosol. 3-hydroxyacyl-[acyl-carrier-protein] dehydratase (n-C14:0) (EC 4.2.1.61, 2.3.1.86, 2.3.1.-, 2.3.1.85, 4.2.1.59), no gene assigned.
- NADH + H+ + Trans-Tetradec-2-enoyl-[acyl-carrier protein] -> NAD+ + Myristoyl-ACP (n-C14:0ACP) in the cytosol. Enoyl-[acyl-carrier-protein] reductase (NADH) (n-C14:0) (EC 2.3.1.-), no gene assigned.
- 1-tetradecanoyl-sn-glycerol 3-phosphate + Myristoyl-ACP (n-C14:0ACP) -> Acyl carrier protein + 1,2-ditetradecanoyl-sn-glycerol 3-phosphate in the cytosol. 1-tetradecanoyl-sn-glycerol 3-phosphate O-acyltransferase (n-C14:0) (EC 2.3.1.51), no gene assigned.
- NADH + H+ + L-Lactaldehyde <-> (S)-Propane-1,2-diol + NAD+ in the cytosol. Lacaldehyde reductase (S-propane-1,2-diol forming) (EC 1.1.1.77), no gene assigned.
- H+ [periplasm] + Lactose [cytosol] -> H+ [cytosol] + Lactose [periplasm]. Lactose transport via proton aniport (periplasm), encoded by lcl_NC_006958_1_prot_WP_003854698_1_647.
- H2O + Lactose -> D-Glucose + D-Galactose in the periplasm. B-galactosidase (EC 3.2.1.108, 3.2.1.23), encoded by lcl_NC_006958_1_prot_314.
- ATP [cytosol] + D-Galactose [periplasm] + H2O [cytosol] -> Phosphate [cytosol] + H+ [cytosol] + D-Galactose [cytosol] + ADP [cytosol]. D-galactose transport via ABC system (periplasm) (EC 3.6.3.17), encoded by lcl_NC_006958_1_prot_WP_011013333_1_33.
- H+ [extracellular space] + L-Leucine [extracellular space] <-> L-Leucine [cytosol] + H+ [cytosol]. L leucine reversible transport via proton symport, encoded by lcl_NC_006958_1_prot_WP_011015030_1_2193 or lcl_NC_006958_1_prot_WP_011015619_1_2945.
- Sodium [periplasm] + L-Leucine [periplasm] <-> L-Leucine [cytosol] + Sodium [cytosol]. L-leucine transport in via sodium symport, no gene assigned.
- ATP [cytosol] + L-Lysine [extracellular space] + H2O [cytosol] -> L-Lysine [cytosol] + Phosphate [cytosol] + H+ [cytosol] + ADP [cytosol]. L-lysine transport via ABC system (EC 3.6.3.21), encoded by lcl_NC_006958_1_prot_WP_003858826_1_1288.
- L-Lysine [cytosol] + H+ [periplasm] -> H+ [cytosol] + L-Lysine [periplasm]. L-lysine transport out via proton antiport (cytoplasm to periplasm), encoded by lcl_NC_006958_1_prot_WP_003854734_1_1226.
- ATP [cytosol] + L-Lysine [periplasm] + H2O [cytosol] -> L-Lysine [cytosol] + Phosphate [cytosol] + H+ [cytosol] + ADP [cytosol]. L-lysine transport via ABC system (periplasm) (EC 3.6.3.21), encoded by lcl_NC_006958_1_prot_WP_003858826_1_1288 or lcl_NC_006958_1_prot_WP_011014778_1_1849 or (lcl_NC_006958_1_prot_WP_003858824_1_1289 and lcl_NC_006958_1_prot_WP_003858826_1_1288).
- Maltohexaose [extracellular space] -> Maltohexaose [periplasm]. Maltohexaose transport via diffusion (extracellular to periplasm) irreversible, no gene assigned.
- Magnesium [extracellular space] <-> Magnesium [periplasm]. Magnesium (Mg+2) transport via diffusion (extracellular to periplasm), no gene assigned.
- ATP [cytosol] + Magnesium [periplasm] + H2O [cytosol] -> Phosphate [cytosol] + Magnesium [cytosol] + H+ [cytosol] + ADP [cytosol]. Magnesium (Mg+2) ABC transporter (ubtake, periplasm) (EC 3.6.3.2), encoded by lcl_NC_006958_1_prot_WP_003863396_1_224.